Pathway figure: PTGS pathway deregulation during colorectal tumorigenesis
Paper: Epigenetics override pro-inflammatory PTGS transcriptomic signature towards selective hyperactivation of PGE2 in colorectal cancer. Inês Cebola, et al. Clin Epigenetics. 2015;7(1):74. PMC4512023, Fig. 4
Text mining of the figure suggests these Homo sapiens genes: MT-CO2, MT-CO1, PGD

Caption: Model for PTGS pathway deregulation during colorectal tumorigenesis. Inflammatory processes, including overactivation of PTGS signaling, are present in the colonic mucosae during, and possibly before, tumor development. In the tumor, promoter hypermethylation and other mechanisms contribute to the repression of several prostanoid-specific synthases and membrane receptors. This leads to the prevalence of PGE2 as the major prostanoid in tumor cells, whose downstream actions may include evasion of apoptosis, tumor growth, angiogenesis, and metastasis
